Glyoxylate cycle in Brassica napus (Rape)

Class: Carbohydrate metabolism

Sub-pathway: (S)-malate from isocitrate
Step 1 of 2: Isocitrate lyase, UniProt P25248, EC 4.1.3.1
  D-threo-isocitrate = glyoxylate + succinate [RHEA:13245]
  Cofactors: Mg(2+)
  Location: Glyoxysome
  Evidence for the pathway: by similarity
Step 2 of 2: Malate synthase, glyoxysomal, UniProt P13244, EC 2.3.3.9
  glyoxylate + acetyl-CoA + H2O = (S)-malate + CoA + H(+) [RHEA:18181]
  Cofactors: Mg(2+)
  Location: Glyoxysome
